Pathway figure: SEMA4D/PlexinB1 promotes AML progression via activation of PI3K/Akt signaling
Paper: SEMA4D/PlexinB1 promotes AML progression via activation of PI3K/Akt signaling. Lu Liu, et al. J Transl Med. 2022;20:304. PMC9258142, F6
Possible Homo sapiens genes, matched automatically to the figure's text: SEMA4D, PLXNB1, AKT1, AKT2, AKT3, PIK3CA, PIK3CB, PIK3CD, PIK3CG, PIK3R3, PIK3R4, PIK3R5, PIK3R6, PIK3R1, PIK3R2

Caption: Schematic of proposed pathway depicting the role of SEMA4D/PlexinB1 in AML
